Organism: Albidiferax ferrireducens (strain ATCC BAA-621 / DSM 15236 / T118) (Rhodoferax ferrireducens)

Member: NADPH-dependent 7-cyano-7-deazaguanine reductase, gene queF (Rfer_2370), UniProt Q21VW6, EC 1.7.1.13
  7-aminomethyl-7-carbaguanine + 2 NADP(+) = 7-cyano-7-carbaguanine + 2 NADPH + 3 H(+) [RHEA:13409]
  Location: Cytoplasm
  Evidence for the pathway: by sequence model

Pathway: tRNA-queuosine biosynthesis (trna modification) in Albidiferax ferrireducens (strain ATCC BAA-621 / DSM 15236 / T118) (Rhodoferax ferrireducens).
